Pathway figure: Predicting Response to Preoperative Chemotherapy Agents by Identifying Drug Action on Modeled MicroRNA Regulation Networks
Paper: Predicting Response to Preoperative Chemotherapy Agents by Identifying Drug Action on Modeled MicroRNA Regulation Networks. Lida Zhu, et al. PLoS One. 2014;9(5):e98140. PMC4029965, F7
Text mining of the figure suggests these Homo sapiens genes: ESR1, AURKB, STK4, BUB1B, TTK, CDADC1, UGCG, GBA3, ERBB2, PGR

Caption: The left box lists the miRNAs in the CoMi pattern that was identified as a predictive marker. The right box lists the 12 metagenes identified in the study by Juul N, et al on the Paclitaxel resistant pathway. We predicted that some elements of the CoMi pattern (e.g. hsa-miR-548b-3p on the GO Term: “Oxidation reduction”) have a repressive effect on some of the metagenes (e.g. GBA3, COL4A3BP and PGR) as shown by the three arrows from the miRNA to its target genes.
